Caption: Proposed ERBB2 intracellular mechanism of action. (a,b) Abs treatment induces ERBB2 homodimerization and transactivation of Tyr1248. (b,c) ERBB2 C-terminal domain phosphorylation induces MAPK (ERK) pathway activation. (c,d) Active ERK binds to and phosphorylates ERBB2 Thr701 residue, sustaining ERBB2 C-terminal domain phosphorylation (positive feedback loop), and fostering the recruitment of phospho-AKT and CyPA onto the receptor. (d,e) CyPA binding to ERBB2 Pro702 residue possibly sequesters the immunophilin from the interaction with phospho-AKT, which becomes accessible to and is de-phosphorylated by PP2A Ser/Thr phosphatase.
Paper: Direct stimulation of ERBB2 highlights a novel cytostatic signaling pathway driven by the receptor Thr701 phosphorylation. Marco Gaviraghi, et al. Sci Rep. 2020;10:16906. PMC7547737, Figure 7
Pathway figure: Proposed ERBB2 intracellular mechanism of action
